salicylate biosynthesis III

Organism: Arabidopsis thaliana
Source: AraCyc PMN 17

Steps:
1. benzoyl-CoA + dioxygen + a reduced [NADPH-hemoprotein reductase] => salicyl-CoA + H2O + an oxidized [NADPH-hemoprotein reductase] (EC 1.14.14; RXN-2008)
   no enzyme is linked to this step in the database
2. salicyl-CoA + H2O => H+ + salicylate + coenzyme A (EC 3.1.2; RXN-2009)
   no enzyme is linked to this step in the database

Identifier: PWY-981
Pathway class: Salicylate Biosynthesis
Linked pathways: salicylate -> volatile benzenoid biosynthesis I (ester formation); benzoyl-CoA -> benzoyl-CoA biosynthesis -> volatile benzenoid biosynthesis I (ester formation)
References: PMID 11219576, 7479795, 11154339

Summary:
Salicylate is common throughout the plant kingdom and is also found in bacteria. It is an important regulator of induced plant resistance to pathogens. Salicylic acid can be synthesized from cinnamate. Previous isotope feeding experiments in tobacco and other higher plants, including rice, demonstrated that the direct precursor of salicylic acid is free benzoic acid [PMID 12231938, 9765542]. Benzoic acid is synthesized by cinnamate chain shortening reactions via the so-called β-oxidation, analogous to fatty acid β-oxidation [PMID 11219576]. Benzoic acid is then converted to salicylic acid by benzoic acid 2-hydroxylase [PMID 7479795]. Recent studies in tobacco indicated that conjugated benzoic acid, CoA thioesters or glucose esters, are more likely to be the precursors of salicylic acid [PMID 11154339]. More recent genetic studies in Arabidopsis have shown that salicylic acid can also be synthesized from chorismate and that the bulk of salicylic acid is produced from chorismate (see salicylate biosynthesis I) [PMID 11734859, 12167322].
